Organism: Homo sapiens
Category: Metabolite Pathway / Drug Action

## Compounds and other labels in the diagram
Tramadol

Pathway: Tramadol Drug Metabolism Action Pathway (SMP0142656, PW144324)